Curated chemical-gene interactions, Comparative Toxicogenomics Database
Organism: Homo sapiens

Interactions in context:
- ERBB2 protein affects the susceptibility to the compound (PMID 18390970)
- SKP2 protein results in decreased susceptibility to the compound (PMID 18644126)

Compound: CAF protocol (MeSH C035000)
